MNXR157490: Glycerol-3-digalactose transport to cytosol from plastid

Reaction: 3-(6-O-alpha-D-galactosyl-beta-D-Galactosyl)-sn-glycerol [side 1] = 3-(6-O-alpha-D-galactosyl-beta-D-Galactosyl)-sn-glycerol [side 2]
Mass and charge balanced. Transport between compartments.
Compounds:
- 3-(6-O-alpha-D-galactosyl-beta-D-Galactosyl)-sn-glycerol (MNXM1092851; biggM:dggl)

The same reaction in each source database:
- BiGG G3DG_tc (Glycerol-3-digalactose transport to cytosol from plastid): 3-(6-O-alpha-D-galactosyl-beta-D-Galactosyl)-sn-glycerol [cytosol] = 3-(6-O-alpha-D-galactosyl-beta-D-Galactosyl)-sn-glycerol [chloroplast]
